longifolene synthase
EC 4.2.3.58
Class: Lyases > Carbon-oxygen lyases > Acting on phosphates
Systematic name: (2E,6E)-farnesyl-diphosphate diphosphate-lyase (longifolene-forming)

[Reaction]
(2E,6E)-farnesyl diphosphate = longifolene + diphosphate

[Reactions in KEGG]
trans,trans-Farnesyl diphosphate <=> Longifolene + Diphosphate (R08542)

[Substrates]
(2E,6E)-farnesyl diphosphate

[Products]
longifolene; diphosphate

[Pathways]
Sesquiterpenoid and triterpenoid biosynthesis (map00909)

[Comment]
As well as 61% longifolene the enzyme gives 15% of alpha-longipinene, 6% longicyclene and traces of other sesquiterpenoids.

[Orthologs]
longifolene/alpha-longipinene synthase (TPS-LON, K14185)

[History]
EC 4.2.3.58 created 2011

[References]
Martin DM et al. Functional characterization of nine Norway Spruce TPS genes and evolution of gymnosperm terpene synthases of the TPS-d subfamily. Plant Physiol 135:1908-27 (2004) PMID:15310829
